Reaction: Succinyl-CoA + D-Valine <-> Coenzyme A + N-Succinyl-D-valine (SABIO-RK)

Geobacillus kaustophilus: Acyltransferases (EC 2.3.1), GK0925 (Q5L1H0). Source: Evolution of enzymatic activities in the enolase superfamily: N-succinylamino acid racemase and a new pathway for the irreversible conversion of D- to L-amino acids (PMID 16584181).
  Succinyl-CoA + D-Valine => N-Succinyl-D-valine + Coenzyme A; recombinant; pH 7.9, 25 °C; Km(D-Valine) 0.00046 ± 0.0001 M, kcat/Km(D-Valine) 5000 ± 0 M^-1 s^-1, concentration(Succinyl-CoA) 0.005 M, kcat 2.3 ± 0.1 s^-1